Organism: Thermoproteus tenax

Sub-pathway: D-glyceraldehyde 3-phosphate and pyruvate from 2-dehydro-3-deoxy-D-gluconate
Step 1 of 2: 2-dehydro-3-deoxygluconokinase, gene kdgK, UniProt Q704D0, EC 2.7.1.45
  2-dehydro-3-deoxy-D-gluconate + ATP = 2-dehydro-3-deoxy-6-phospho-D-gluconate + ADP + H(+) [RHEA:14797] PMID:15869466
Step 2 of 2: 2-dehydro-3-deoxy-D-gluconate/2-dehydro-3-deoxy-phosphogluconate aldolase, gene kdgA, UniProt Q704D1, EC 4.1.2.14, 4.1.2.51
  2-dehydro-3-deoxy-6-phospho-D-gluconate = D-glyceraldehyde 3-phosphate + pyruvate [RHEA:17089] PMID:15869466, PMID:18186475
  2-dehydro-3-deoxy-D-gluconate = D-glyceraldehyde + pyruvate [RHEA:35583] PMID:15869466, PMID:18186475
  Function: Involved in the degradation of glucose via the Entner-Doudoroff pathway. Catalyzes the reversible cleavage of 2-keto-3-deoxy-6-phosphogluconate (KDPG) and 2-keto-3-deoxygluconate (KDG) forming pyruvate and glyceraldehyde 3-phosphate or glyceraldehyde, respectively. It is not able to use 2-keto-3-deoxy-6-phosphogalactonate (KDPGal) and 2-keto-3-deoxygalactonate (KDGal) as substrate.

Pathway: 2-dehydro-3-deoxy-D-gluconate degradation (carbohydrate acid metabolism) in Thermoproteus tenax.
